dimethyl-4,4'-dimethoxy-5,6,5',6'-dimethylene dioxybiphenyl-2,2'-dicarboxylate
Rattus norvegicus, Comparative Toxicogenomics Database, MeSH C510843

Interactions in context:
- [allyl sulfide co-treated with dimethyl-4,4'-dimethoxy-5,6,5',6'-dimethylene dioxybiphenyl-2,2'-dicarboxylate] inhibits the reaction [[Carbon Tetrachloride co-treated with Buthionine Sulfoximine] results in increased activity of GPT protein] (PMID 15950962)
